eprosartan
organism not stated, Comparative Toxicogenomics Database, MeSH C068373

Interactions in context:
- eprosartan binds to and results in decreased activity of AGTR1 protein (PMID 10451039)
